Members of one enzyme class:

- Carboxylic ester hydrolases
- Thiolester hydrolases
- Phosphoric monoester hydrolases
- Phosphoric diester hydrolases
- Triphosphoric monoester hydrolases
- Sulfuric ester hydrolases
- Diphosphoric monoester hydrolases
- Phosphoric triester hydrolases
- Exodeoxyribonucleases producing 5'-phosphomonoesters
- Exodeoxyribonucleases producing 3'-phosphomonoesters
- Exoribonucleases producing 5'-phosphomonoesters
- Exoribonucleases producing 3'-phosphomonoesters
- Exonucleases active with either ribo- or deoxyribonucleic acids and producing 5'-phosphomonoesters
- Exonucleases active with either ribo- or deoxyribonucleic acids and producing 3'-phosphomonoesters
- Endodeoxyribonucleases producing 5'-phosphomonoesters
- Endodeoxyribonucleases producing other than 5'-phosphomonoesters
- Site specific endodeoxyribonucleases: cleavage is sequence specific
- Site specific endodeoxyribonucleases: cleavage is not sequence specific
- Site-specific endodeoxyribonucleases specific for altered bases
- Endoribonucleases producing 5'-phosphomonoesters
- Endoribonucleases producing other than 5'-phosphomonoesters
- Endoribonucleases active with either ribo- or deoxyribonucleic acids and producing 5'-phosphomonoesters
- Endoribonucleases active with either ribo- or deoxyribonucleic acids and producing 3'-phosphomonoesters

These make up enzyme class EC 3.1.-.-: Hydrolases > Acting on ester bonds.
